Left side:
- 8-epi-ilicicolin H: CHEBI:155888; formula C27H31NO4, charge 0; SMILES C/C=C/[C@@H]1[C@H]2C[C@@H](C)CC[C@@H]2C(C)=C[C@@H]1C(=O)c1c(O)c(-c2ccc(O)cc2)c[nH]c1=O
Right side:
- ilicicolin H: CHEBI:77772; formula C27H31NO4, charge 0; SMILES C/C=C/[C@@H]1[C@H]2C[C@@H](C)CC[C@@H]2C(C)=C[C@H]1C(=O)c1c(O)c(-c2ccc(O)cc2)c[nH]c1=O
Reaction SMILES (left to right): [H][C@]12CC[C@H](C)C[C@]1([H])[C@@H](/C=C/C)[C@@H](C(=O)C1=C(O)C(C3=CC=C(O)C=C3)=CNC1=O)C=C2C>>[H][C@]12CC[C@H](C)C[C@]1([H])[C@@H](/C=C/C)[C@H](C(=O)C1=C(O)C(C3=CC=C(O)C=C3)=CNC1=O)C=C2C
Status: approved, chemically balanced.

Enzymes curated in Swiss-Prot (2 proteins, 2 organisms):
- Talaromyces variabilis (Penicillium variabile): iccE, NADH-dependent flavin oxidoreductase iccE (A0A482N8M8; physiological direction left-to-right; experimental; PMID:30905148)
- Trichoderma reesei (strain QM6a) (Filamentous fungus) (Hypocrea jecorina): iliE, NADH-dependent flavin oxidoreductase iliE (G0REX8; physiological direction left-to-right; experimental; PMID:40069746)

Literature: PMID:30905148

These participants make up RHEA:64564: 8-epi-ilicicolin H = ilicicolin H
